Compound: 2-Oxo-4-phosphonobutanoate
KEGG compound C17941
Also called: 2-Oxo-4-phosphonobutanoic acid

Properties
- Formula: C4H7O6P
- Exact mass: 181.9980
- Mol weight: 182.07

Reactions
- (R)-2-(Phosphonomethyl)malate <=> 2-Oxo-4-phosphonobutanoate (R08881)
- 2-Oxo-4-phosphonobutanoate <=> FR 900098 (R08882)

Pathways
- Phosphonate and phosphinate metabolism (map00440)

Classification
- Lipids > FA  Fatty acyls > FA00 Other Fatty Acyls

Cross-references
- PubChem: 96024162
